Organism: Homo sapiens

Ligands in cell-cell communication lists:
IL1A (Interleukin-1 alpha): listed by CellPhoneDB v5, ICELLNET (via LIANA), ICELLNET v2, LIANA consensus; Signaling by Interleukin; ligand-receptor; Cytokine: IL1 family; PMID 20959797, 24332029
IL1B (Interleukin-1 beta): listed by CellPhoneDB v5, ICELLNET (via LIANA), ICELLNET v2, LIANA consensus; Signaling by Interleukin; ligand-receptor; Cytokine: IL1 family; PMID 20959797, 24332029
IL1RN (Interleukin-1 receptor antagonist protein): listed by CellPhoneDB v5; Signaling by Interleukin; ligand-receptor; inhibitory

Receptor: IL1R2+IL1RAP